Candidate Homo sapiens genes, from OCR of the figure and alias matching: HMGB1, CXCL12, CXCR4
Candidate Mus musculus genes, from OCR of the figure and alias matching: Hmgb1, Cxcl12, Cxcr4

Caption: Schematic of accelerated tissue regeneration pathway via the dynamic and adaptive HMGB1–CXCL12–CXCR4–GAlert axis. The CXCL12–CXCR4 axis is known to maintain stem cell quiescence. The highly conserved alarmin, HMGB1, when released following injury or administered in its fully reduced state, forms a heterocomplex with CXCL12, which then binds to CXCR4, to transition resident stem cells to GAlert. Stem cells remain in this primed state for at least 2 wk, and when they are exposed to activating factors, such as those released following current or future injury, the cells in GAlert enter the cell cycle faster than cells in G0. This results in accelerated regeneration of multiple tissues.
Paper: Fully reduced HMGB1 accelerates the regeneration of multiple tissues by transitioning stem cells to GAlert. Geoffrey Lee, et al. Proc Natl Acad Sci U S A. 2018 May 8;115(19):E4463-E4472. PMC5949009, F6
Pathway figure: Schematic of accelerated tissue regeneration pathway via the dynamic and adaptive HMGB1–CXCL12–CXCR4–GAlert axis
